SENP1 (SUMO1/sentrin specific peptidase 1)
Signalling relations curated in SPIKE. Organism: Homo sapiens.

Downstream: SENP1 inhibits (-) TRIM28 by desumoylation [Li 2007, PMID 17942393]
Downstream: SENP1 activates (+) HDAC1 by desumoylation [Cheng 2004, PMID 15199155]
Interacts with: SUMO1 [PMID 15896780]